Slc25a37 (MGI:MGI:1914962)
Organism: Mus musculus
Type: Gene Ontology causal activity model

Other statements:
- Slc25a37 (located in mitochondrion) [PMID 18614015]